MNXR159105: Lecithin-Cholesterol Acyltransferase, Formation of 2-Linoleoylglycerophosphocholine

Reaction: Cholesterol ester (from FULLR2) + 2-Linoleoylglycerophosphocholine = cholesterol + phosphatidylcholine(1+)
Not balanced or not checked.
Compounds:
- Cholesterol ester (from FULLR2) (MNXM10930; biggM:xolest2_hs), C28H45O2*, charge 0, SMILES [*]C(=O)O[C@H]1CC[C@@]2(C)C(=CC[C@H]3[C@@H]4CC[C@H]([C@H](C)CCCC(C)C)[C@@]4(C)CC[C@@H]32)C1
- 2-Linoleoylglycerophosphocholine (MNXM744807; biggM:pchol2linl_hs), C27H53NO7P, charge 1, SMILES CCCCCCC=CC/C=C\CCCCCCCC(=O)OC(CO)COP(=O)(O)OCC[N+](C)(C)C
- cholesterol (MNXM726122; chebi:16113), C27H46O, charge 0, SMILES CC(C)CCC[C@@H](C)[C@H]1CC[C@H]2[C@@H]3CC=C4C[C@@H](O)CC[C@]4(C)[C@H]3CC[C@]12C
- phosphatidylcholine(1+) (MNXM726687; chebi:49183), C10H19NO8P*2, charge 1, SMILES [*]C(=O)OCC(COP(=O)(O)OCC[N+](C)(C)C)OC([*])=O

The same reaction in each source database:
- BiGG LCAT18e (Lecithin-Cholesterol Acyltransferase, Formation of 2-Linoleoylglycerophosphocholine): Cholesterol ester (from FULLR2) + 2-Linoleoylglycerophosphocholine = Chsterol c + Phosphatidylcholine (homo sapiens)
